Organism: Acinetobacter baumannii (strain ACICU)

Sub-pathway: N-formimidoyl-L-glutamate from L-histidine
Step 2 of 3: Urocanate hydratase, gene hutU (ACICU_03602), UniProt B2I2C4, EC 4.2.1.49
  4-imidazolone-5-propanoate = trans-urocanate + H2O [RHEA:13101]
  Cofactors: NAD(+)
  Location: Cytoplasm
  Function: Catalyzes the conversion of urocanate to 4-imidazolone-5-propionate.
  Evidence for the pathway: by sequence model
Step 3 of 3: Imidazolonepropionase, gene hutI (ACICU_03599), UniProt B2I2C1, EC 3.5.2.7
  4-imidazolone-5-propanoate + H2O = N-formimidoyl-L-glutamate [RHEA:23660]
  Cofactors: Zn(2+), Fe(3+)
  Location: Cytoplasm
  Evidence for the pathway: by sequence model

Pathway: L-histidine degradation into L-glutamate (amino-acid degradation) in Acinetobacter baumannii (strain ACICU).
